A KEGG ortholog group

[Reactions catalysed]
  4-Methylthio-2-oxobutanoic acid + Acetyl-CoA + H2O <=> 2-(2'-Methylthio)ethylmalic acid + CoA (R08619)
  2-Oxo-5-methylthiopentanoic acid + Acetyl-CoA + H2O <=> 2-(3'-Methylthio)propylmalic acid + CoA (R08623)

[Pathways]
  Glucosinolate biosynthesis (map00966)
  Biosynthesis of secondary metabolites (map01110)
  2-Oxocarboxylic acid metabolism (map01210)

[Functional classification]
  Enzymes > 2. Transferases > 2.3  Acyltransferases > 2.3.3  Acyl groups converted into alkyl groups on transfer > 2.3.3.17  methylthioalkylmalate synthase

This ortholog is methylthioalkylmalate synthase 1.
KEGG ortholog K15741
Symbol: MAM1, IMS3
EC: 2.3.3.17

[Genes in model organisms]
  Arabidopsis thaliana (thale cress): MAM1

[Cross-references]
  GO: 0010177

[References]
  Textor S et al. Biosynthesis of methionine-derived glucosinolates in Arabidopsis thaliana: recombinant expression and characterization of methylthioalkylmalate synthase, the condensing enzyme of the chain-elongation cycle. Planta 218:1026-35 (2004) doi:10.1007/s00425-003-1184-3
